# ADD3
Type: protein
Organism: Homo sapiens
Identifier: Q9UEY8
Protein name: Gamma-adducin

Curated causal relations that act on it:
- PRKCA (Protein kinase C alpha type) destabilizes ADD3 by phosphorylation at Ser693 (KKKFRTPsFLKKNKK).
  Evidence (PMID 11895774; in vitro): Results of in vitro experiments with recombinant alpha adducin demonstrated that PKC-phosphorylated adducin was proteolyzed by calpain more quickly than unphosphorylated adducin.   Phosphorylation of adducin by PKC may be a common mechanism for regulating adducin proteolysis by several proteases.   The antibody used in panel B is specific for the PKC-phosphorylated form of adducin. This antibody was raised against the phosphopeptide CKKFRTP[pS]FLKKNK, corresponding to amino acids 656-668 of human gamma adducin